Organism: Homo sapiens
Source: HGNC, mainclass

Members (9):
HDAC1, HDAC2, RBBP4, RBBP7, SAP18, SAP30, SIN3A, SIN3B, SUDS3

Category: SIN3 histone deacetylase complex subunits